# GRIN2A
Organism: Homo sapiens

Complexes listed under this subunit:
PTPN4 x4, GRIN2A x4 [PDB; PDB:3nfl]
CHRNA7-GRIN2A complex: CHRNA7, GRIN2A [CORUM; PMID 29261717]